An enzyme

[Reaction]
- 2-(glutathion-S-yl)-2-methylbut-3-en-1-ol + 2 NAD+ + H2O = 2-(glutathion-S-yl)-2-methylbut-3-enoate + 2 NADH + 2 H+ (overall reaction)
- (1a) 2-(glutathion-S-yl)-2-methylbut-3-en-1-ol + NAD+ = 2-(glutathion-S-yl)-2-methylbut-3-enal + NADH + H+
- (1b) 2-(glutathion-S-yl)-2-methylbut-3-enal + NAD+ + H2O = 2-(glutathion-S-yl)-2-methylbut-3-enoate + NADH + H+

[Substrates]
- 2-(glutathion-S-yl)-2-methylbut-3-en-1-ol; NAD+; H2O; 2-(glutathion-S-yl)-2-methylbut-3-enal

[Products]
- 2-(glutathion-S-yl)-2-methylbut-3-enoate; NADH; H+; 2-(glutathion-S-yl)-2-methylbut-3-enal

Name of this enzyme: 2-glutathionyl-2-methylbut-3-en-1-ol dehydrogenase
EC 1.1.1.398
Class: Oxidoreductases > Acting on the CH-OH group of donors > With NAD+ or NADP+ as acceptor
Systematic name: 2-(glutathion-S-yl)-2-methylbut-3-en-1-ol:NAD+ oxidoreductase
Also called: isoH (gene name); 4-hydroxy-3-glutathionyl-3-methylbut-1-ene dehydrogenase

[Comment]
- The enzyme, characterized from the bacterium Rhodococcus sp. AD45, is involved in isoprene degradation.

[Orthologs]
- 2-glutathionyl-2-methylbut-3-en-1-ol dehydrogenase (isoH, K21101)

[History]
- EC 1.1.1.398 created 2016

[References]
- van Hylckama Vlieg JE et al. Purification of a glutathione S-transferase and a glutathione conjugate-specific dehydrogenase involved in isoprene metabolism in Rhodococcus sp. strain AD45. J Bacteriol 181:2094-101 (1999) PMID:10094686
